MNXR168586: reaction in the MetaNetX namespace

Reaction: (3E,7Z,10Z,13Z,16Z,19Z)-docosahexaenoyl-CoA (MNXM146684) + NADP(+) (MNXM5) = H(+) (MNXM1) + (2E,4Z,7Z,10Z,13Z,16Z,19Z)-docosaheptaenoyl-CoA (MNXM34493) + NADPH (MNXM738702)
Mass and charge balanced.
Compounds:
- (3E,7Z,10Z,13Z,16Z,19Z)-docosahexaenoyl-CoA (MNXM146684; chebi:84791), C43H62N7O17P3S, charge -4, SMILES CC/C=C\C/C=C\C/C=C\C/C=C\C/C=C\CC/C=C/CC(=O)SCCNC(=O)CCNC(=O)[C@H](O)C(C)(C)COP(=O)([O-])OP(=O)([O-])OC[C@H]1O[C@@H](N2C=NC3=C2N=CN=C3N)[C@H](O)[C@@H]1OP(=O)([O-])[O-]
- NADP(+) (MNXM5; chebi:58349), C21H25N7O17P3, charge -3, SMILES NC(=O)C1=CC=C[N+]([C@@H]2O[C@H](COP(=O)([O-])OP(=O)([O-])OC[C@H]3O[C@@H](N4C=NC5=C4N=CN=C5N)[C@H](OP(=O)([O-])[O-])[C@@H]3O)[C@@H](O)[C@H]2O)=C1
- H(+) (MNXM1; mnx:PROTON), H, charge 1, SMILES [H+]
- (2E,4Z,7Z,10Z,13Z,16Z,19Z)-docosaheptaenoyl-CoA (MNXM34493; chebi:77559), C43H60N7O17P3S, charge -4, SMILES CC/C=C\C/C=C\C/C=C\C/C=C\C/C=C\C/C=C\C=C\C(=O)SCCNC(=O)CCNC(=O)[C@H](O)C(C)(C)COP(=O)([O-])OP(=O)([O-])OC[C@H]1O[C@@H](N2C=NC3=C2N=CN=C3N)[C@H](O)[C@@H]1OP(=O)([O-])[O-]
- NADPH (MNXM738702; chebi:57783), C21H26N7O17P3, charge -4, SMILES NC(=O)C1=CN([C@@H]2O[C@H](COP(=O)([O-])OP(=O)([O-])OC[C@H]3O[C@@H](N4C=NC5=C4N=CN=C5N)[C@H](OP(=O)([O-])[O-])[C@@H]3O)[C@@H](O)[C@H]2O)C=CC1

The same reaction in each source database:
- Rhea 44920: (2E,4Z,7Z,10Z,13Z,16Z,19Z)-docosaheptaenoyl-CoA + NADPH + H(+) = (3E,7Z,10Z,13Z,16Z,19Z)-docosahexaenoyl-CoA + NADP(+)
